A drug

## Properties
- Component: Zinc oxide, (Soybean oil | Sesame oil | Rape seed oil | Camellia oil | Olive oil | Rice bran oil | Castor oil)

## Efficacy
- Astringent, Protectant (topical)

Name of this drug: Zinc oxide oil (JP19)
KEGG drug D04798

## Classification
- Therapeutic category of drugs in Japan > 2  Agents affecting individual organs > 26  Epidermides > 264  Analgesics, anti-itchings, astringents, anti-inflammatory agents > 2649  Others
- Classification of Japanese OTC drugs > Agents for integumentary system > 57 Analgesic, antipruritic, astringent, and anti-inflammatory remedies (incl. gel patches)
- Risk category of Japanese OTC drugs > Third-class OTC drugs > Inorganic and organic chemicals > Zinc oxide oil
- Drugs listed in the Japanese Pharmacopoeia > Chemicals

## Comment
- Component of Acrinol and zinc oxide oil
- Therapeutic category: 2649
- Product: D04798<JP>

## Cross-references
- PubChem: 17398167
